Pathway figure: Estrogen Regulates Energy Metabolic Pathway and Upstream AMPK Kinase and Phosphatase Enzyme Expression in Dorsal Vagal Complex Metabolo-Sensory Neurons during Glucostasis and Hypoglycemia
Paper: Estrogen Regulates Energy Metabolic Pathway and Upstream AMPK Kinase and Phosphatase Enzyme Expression in Dorsal Vagal Complex Metabolo-Sensory Neurons during Glucostasis and Hypoglycemia. Pratistha Tamrakar, et al. J Neurosci Res. ;93(2):321-332. PMC4270942, F7
Automatic matches of the figure's words to Homo sapiens gene names (unchecked): IH, PFKL, IDH2, FAS

Caption: Effects of E alone or in combination with IIH are presented in schematic diagrams of glycolytic (7.A), Krebs cycle (7.B), oxidative phosphorylation (7.C), and malonyl Co-A (7.D) pathways, where rate-limiting pathway enzymes investigated are depicted in dark grey boxes. E stimulates (+) PFKL and PDH expression in A2 neurons, and moreover, allows further increase (++) of the former profile during IIH (Fig. 7.A); similarly, whole cDVC tissue exhibited up-regulated PDH subunit proteins in OVX+E, with or without IIH. These results support the notion that E may promote provision of glycolysis-derived acetyl Co-A for mitochondrial oxidation. As shown in Panel 7.B, Krebs cycle rate-limiting enzymes IDH2 and ODGH were enhanced in A2 neurons by E alone or E + IIH, respectively, while Complex II protein was stimulated under both conditions; collectively, these data imply estrogenic stimulation of cycle products. These findings are corroborated by evidence for Complex II subunit profile up-regulation in cDVC tissue. The respiratory chain (Fig. 7.C) utilizes electrons shuttled from the Krebs cycle by NADH and FADH2 to generate ATP. Our results show that A2 (ATP synthase subunit) and cDVC tissue (complexes II – IV) proteins were stimulated by E alone or in combination with IIH. The malonyl CoA pathway (Fig. 7.D) functions in fatty acid synthesis. E inhibits (−) FAS and ACC enzyme profiles and inhibits or stimulates upstream kinase (CaMMKβ) and phosphatase proteins, respectively, that increase or decrease activity of the energy sensor AMPK, implying estrogen inhibition of fatty acid production and stabilization of cell energy balance under normo- and hypoglycemic conditions. Abbreviations: PFKL, phosphofrucktokinase; PDH, pyruvate dehydrogenase; IDH2, isocitrate dehydrogenase; ODGH, alpha-ketoglutarate dehydrogenase; Complex II, succinate dehydrogenase; pAMPK, phosphorylated adenosine monophosphate protein kinase; PP2A, protein phosphatase; CaMMKβ, Ca2+/calmodulin-dependent protein kinase; ACC, acetyl CoA carboxylase; FAS, fatty acid synthase.
